Relations of Homo sapiens E4F1 in Comparative Toxicogenomics Database, through Pathway Commons
Gene-to-gene relations here were derived automatically, often by joining two papers through a shared chemical. They need not mean that one gene acts on the other.

E4F1 controls expression of H2AX [PMID 30506647]; RB1 [PMID 30506647].
E4F1 is affected by 1-Hydroxypyrene [PMID 21854004]; 2-methylcholine [PMID 21179406]; Resveratrol [PMID 12002526]; Selenium [PMID 19244175]; atrazine [PMID 22378314]; benzo[a]pyrene diol epoxide I [PMID 19150397]; crocidolite asbestos [PMID 29523930]; cypermethrin [PMID 36063984]; ellagic acid [PMID 12002526]; hydroquinone [PMID 30448557, 30506647]; ozone [PMID 35430440]; paracetamol [PMID 26690555]; temozolomide [PMID 31758290]; valproic acid [PMID 17963808, 23527032, 25979313, 29154799].